FKBP1B
Organism: Homo sapiens
Identifier: P68106
Protein name: Peptidyl-prolyl cis-trans isomerase FKBP1B

Regulation collected from pathway and interaction resources:
- TGFBR1 (TGF-beta receptor type-1) acts on FKBP1B [HINT, PhosphoPoint; PMID 16049346]
- Signalling regulators without a cited paper, each acts on FKBP1B: BMPR1B [PhosphoPoint]
- SP3 (Transcription factor Sp3) induces transcription of FKBP1B [ExTRI, NTNU.Curated; PMID 16122887]
- Binding partners, no direction known: RYR2 [BioGRID, HINT, HPRD, IntAct, Lit-BM-17; PMID 12446682, 10830164, 11237759, 12443530, 21262961, 23233753, 35857850]

Intercellular roles and location: intracellular